The major proinflammatory glial-mediated alterations to excitatory synapses within the spinal dorsal horn that contribute to central sensitization
Glial contributions to visceral pain: implications for disease etiology and the female predominance of persistent pain. K N Dodds, et al. Transl Psychiatry. 2016 Sep;6(9):e888. PMC5048206, F1

Schematic representation of the major proinflammatory glial-mediated alterations to excitatory synapses within the spinal dorsal horn that contribute to central sensitization. Strong or long-term noxious activation of astrocytes and microglia within the spinal dorsal horn can lead to the aberrant synthesis and release of proinflammatory mediators, such as TNFα and IL-1β. The overarching effect of these neurokine signals in excitatory synapses contributes to central sensitization and facilitates the transmission of nociceptive signals to the brain. Some of the major known adaptations include the following. (1) Increased release of the excitatory neurotransmitter, glutamate, from presynaptic nerve terminals. (2) Suppression of astrocytic glutamate reuptake via downregulation of GLT-1 and GLAST activity. (3) Release of the glutamate from astrocytes, which is capable of increasing the excitability of nearby neurons. (4) d-serine, also released from astrocytes, enhances Ca2+ influx via binding to glycine sites on NMDA receptors on postsynaptic neurons. (5) Astrocytic release of ATP also increases postsynaptic excitability via activation of ligand-gated purinergic receptors, P2X4R and P2X7R. (6) TNFα and IL-1β increase translocation of NMDA receptors to the postsynaptic membrane and increases their conductance via an ERK-dependent pathway. (7) IL-1β, TNFα, IFNγ and CCL2 increase NMDA receptor-mediated excitatory signaling; in the case of IL-1β, this is thought to involve the phosphorylation of receptor subunits including NR1, 2a and 2b. (8) Proinflammatory cytokines have been linked to increased expression and activation of AMPA receptors at excitatory synapses. (9) Reactive microglia have increased expression of receptors for various neurotransmitters and chemokines (for example, AMPARs, NK1Rs and CX3CR1), which can induce the further release of proinflammatory cytokines upon stimulation, thereby perpetuating neuronal excitation. ERK, extracellular signal-regulated kinase; IFN, interferon; IL, interleukin; TNFα, tumor necrosis factor-α.
